Pathway figure: Polyphenols and omega-3 PUFAs: Beneficial Outcomes to Obesity and Its Related Metabolic Diseases
Paper: Polyphenols and ω-3 PUFAs: Beneficial Outcomes to Obesity and Its Related Metabolic Diseases. Thais Keiko Siroma, et al. Front Nutr. 2021;8:781622. PMC8802753, F2

Caption: Biosynthesis pathway of very-long-chain polyunsaturated fatty acids (LC-PUFAs) and very long-chain fatty acids (VLCFAs) in the human body starting by the α-linolenic acid (ALA) obtained from the diet. The LC-PUFAs and VLCFAs biosynthesis process occurs in hepatic cell mitochondria and peroxisome. These acids reach the bloodstream, which are conducted to different body parts for health benefits.
